Caption: Biochemical network of the ethylene biosynthesis pathway during fruit ripening identified via proteomic analysis with the mAbArray
Paper: Application of an antibody chip for screening differentially expressed proteins during peach ripening and identification of a metabolon in the SAM cycle to generate a peach ethylene biosynthesis model. Wenfang Zeng, et al. Hortic Res. 2020;7:31. PMC7072073, F5
Pathway figure: Biochemical network of the ethylene biosynthesis pathway during fruit ripening identified via proteomic analysis with the mAbArray
